OptFlux repository model iJK849: glycine cleavage
Organism: an organism that the file does not name
1 reaction.

- gly + lpp => samdhlp + CO2 in the mitochondrion. gycine decarboxylase p-protein, no gene assigned.